EC 3.1.26.4: ribonuclease H (BRENDA) (part 7 of 9)
Reaction: Endonucleolytic cleavage to 5'-phosphomonoester

Alla, N.R.; Nicholson, A.W. Evidence for a dual functional role of a conserved histidine in RNA-DNA heteroduplex cleavage by human RNase H1 (2012), FEBS J., 279, 4492-4500.
Organisms: Homo sapiens
Natural substrates and products: RNA-DNA heteroduplex + H2O -> ribonucleotide 5'-phosphomonoester + ?
Metals and ions: Co2+ (10 mM Co2+ supports activity, with only minor inhibition observed at higher concentrations); K+ (optimum KCl concentration of 100-150 mM); Mg2+ (Mg2+ best supports the enzyme, with an optimal concentration of 10 mM); Mn2+ (5 mM Mn2+ supports activity, with only minor inhibition observed at higher concentrations); not stimulated by Ca2+; Ni2+ (exhibits only modest activity as cofactor); Zn2+ (exhibits only modest activity as cofactor)
Inhibitors (-): Mg2+ (Mg2+ is inhibitory at concentrations above 10 mM)
KM: 0.000097 mM for RNA-DNA heteroduplex (wild type enzyme, at pH 7.5 and 30°C); 0.000106 mM for RNA-DNA heteroduplex (mutant enzyme H264A, at pH 7.5 and 30°C)
kcat: 0.025 s-1 for RNA-DNA heteroduplex (mutant enzyme H264A, at pH 7.5 and 30°C); 3.5 s-1 for RNA-DNA heteroduplex (wild type enzyme, at pH 7.5 and 30°C)
kcat/KM: 240 mM-1 s-1 for RNA-DNA heteroduplex (mutant enzyme H264A, at pH 7.5 and 30°C); 36000 mM-1 s-1 for RNA-DNA heteroduplex (wild type enzyme, at pH 7.5 and 30°C)
Localisation: mitochondrion; nucleus
Variants: H264A (the mutation causes an about 100fold decrease in kcat under multiple-turnover conditions, but does not alter the Km value. The H264A mutant is not rescued by increasing the Mg2+ concentration to 80 mM)
pH optimum: 7.5 (in Hepes buffer)
pH range: 6.5-11 (more than 60% activity at pH 6.5, about 70% activity at pH 7.0, maximum activity at pH 7.5, more than 80% activity between pH 8.0 and 11.0)
Cloning: expressed in Escherichia coli BL21(DE3)[pLysS] cells
Purification: His-Trap Ni-NTA column chromatography
Names used: RNase H1

Permanasari, E.D.; Angkawidjaja, C.; Koga, Y.; Kanaya, S. Role of N-terminal extension of Bacillus stearothermophilus RNase H2 and C-terminal extension of Thermotoga maritima RNase H2 (2013), FEBS J., 280, 5065-5079.
Organisms: Geobacillus stearothermophilus, Thermotoga maritima, Thermotoga maritima DSM 3109
Protein: rnhB (Q9X017) [Thermotoga maritima, Thermotoga maritima DSM 3109]
Natural substrates and products: 12 base pair RNA-DNA hybrid + H2O -> ribonucleotide 5'-phosphomonoester + ? [Geobacillus stearothermophilus, Thermotoga maritima, Thermotoga maritima DSM 3109]
Metals and ions: Mg2+ (the optimum concentration is 1 mM) [Thermotoga maritima]; Mg2+ (the optimum concentration is 10 mM) [Geobacillus stearothermophilus]; Mn2+ (the optimum concentration is 1 mM) [Thermotoga maritima]; Mn2+ (the optimum concentration is 10 mM) [Geobacillus stearothermophilus]
Subunits: monomer (1 * 26630, SDS-PAGE) [Thermotoga maritima]; monomer (1 * 28892, SDS-PAGE) [Geobacillus stearothermophilus]
Molecular weight: 26630 Da (1 * 26630, SDS-PAGE) [Thermotoga maritima]; 27000 Da (gel filtration) [Thermotoga maritima]; 28892 Da (1 * 28892, SDS-PAGE) [Geobacillus stearothermophilus]; 32000 Da (gel filtration) [Geobacillus stearothermophilus]
Thermal stability: 53.1 °C (melting temperature) [Geobacillus stearothermophilus]; 66.1 °C (melting temperature) [Thermotoga maritima]
Stability: the C-terminal extension of the enzyme functions as a substrate-binding domain and stabilizes the RNase H domain [Thermotoga maritima]; the N-terminal extension of the enzyme functions as a substrate-binding domain and stabilizes the RNase H domain [Geobacillus stearothermophilus]
Cloning: expressed in Escherichia coli MIC2067(DE3) cells [Geobacillus stearothermophilus, Thermotoga maritima]
Purification: HiTrap Q column chromatography, HiTrap heparin column chromatography, and Superdex 200 gel filtration [Geobacillus stearothermophilus, Thermotoga maritima]
Names used: RNase H2 [Geobacillus stearothermophilus, Thermotoga maritima]; RNH2 [Geobacillus stearothermophilus, Thermotoga maritima]

Nguyen, T.N.; You, D.J.; Kanaya, E.; Koga, Y.; Kanaya, S. Crystal structure of metagenome-derived LC9-RNase H1 with atypical DEDN active site motif (2013), FEBS Lett., 587, 1418-1423.
Organisms: uncultured organism
Protein: E0X765
Natural substrates and products: RNA-DNA hybrid + H2O -> ribonucleotide 5'-phosphomonoester + ?
Metals and ions: Mg2+ (the enzyme prefers Mg2+ to Mn2+ ions for activity with maximal activity at 10 mM MgCl2); Mn2+ (the enzyme prefers Mg2+ to Mn2+ ions for activity with maximal activity at 0.1 mM MnCl2)
Variants: D22A (inactive); D96A (inactive); E23A (inactive); N159A (the mutant shows 20% and 2.6% activity in the presence of Mn2+ and Mg2+, respectively, compared to the wild type enzyme); N159D (the mutant shows 17% and 5.0% activity in the presence of Mg2+ and Mn2+, respectively, compared to the wild type enzyme)
Subunits: monomer (1 * 24000, SDS-PAGE); monomer (1 * 23800, calculated from amino acid sequence)
Molecular weight: 21000 Da (gel filtration); 23800 Da (1 * 23800, calculated from amino acid sequence); 24000 Da (1 * 24000, SDS-PAGE)
pH optimum: 10
pH range: 6-11 (the enzyme exhibits approximately 80% of the maximal activity at pH 8.5)
Crystal structure: sitting drop vapor diffusion method, using 100 mM TrisHCl pH 8.5, 200 mM MgCl2-6H2O and 30% (w/v) PEG 4000, at 4°C
Cloning: expressed in Escherichia coli BL21(DE3) cells
Purification: HiTrap SP column chromatography and HiTrap phenyl column chromatography
Names used: LC9-RNase H1

Tannous, E.; Yokoyama, K.; You, D.J.; Koga, Y.; Kanaya, S. A dual role of divalent metal ions in catalysis and folding of RNase H1 from extreme halophilic archaeon Halobacterium sp. NRC-1 (2012), FEBS Open Bio, 2, 345-352.
Organisms: Halobacterium salinarum, Halobacterium salinarum NRC 1
Protein: rnhA (Q9HSF6) [Halobacterium salinarum, Halobacterium salinarum NRC 1]
Natural substrates and products: RNA-DNA hybrid + H2O -> ribonucleotide 5'-phosphomonoester + ? [Halobacterium salinarum, Halobacterium salinarum NRC 1]
Metals and ions: the enzyme requires either salt or divalent metal ions for folding. The enzyme exhibits activity in the presence of divalent metal ions regardless of the presence or absence of 3 M NaCl. However, higher concentrations of divalent metal ions are required for activity in the absence of salt to facilitate folding [Halobacterium salinarum]
Subunits: x * 24000, SDS-PAGE [Halobacterium salinarum]
Molecular weight: 24000 Da (x * 24000, SDS-PAGE) [Halobacterium salinarum]
Thermal stability: 46.2-76.5 °C (the melting temperature in the presence of 300 mM MgCl2, 20 mM MnCl2, 3 M NaCl, or 300 mM MgCl2 plus 3 M NaCl is 46.2°C, 50°C, 66.9°C, and 76.5°C, respectively) [Halobacterium salinarum]
Cloning: expressed in Escherichia coli BL21-CodonPlus(DE3) cells [Halobacterium salinarum]
Purification: HiTrap Q column chromatography, hydroxyapatite column chromatography, Mono Q column chromatography, and Superdex 200 gel filtration [Halobacterium salinarum]
Names used: RNase H1 [Halobacterium salinarum]; RNH1 [Halobacterium salinarum]

Babu, C.S.; Dudev, T.; Lim, C. Differential role of the protein matrix on the binding of a catalytic aspartate to Mg2+ vs Ca2+: application to ribonuclease H (2013), J. Am. Chem. Soc., 135, 6541-6548.
Organisms: Escherichia coli, Moloney murine leukemia virus
Protein: rnhA (P0A7Y4) [Escherichia coli]; gag-pol (P03355) [Moloney murine leukemia virus]
Natural substrates and products: RNA-DNA hybrid + H2O -> ribonucleotide 5'-phosphomonoester + ? [Moloney murine leukemia virus, Escherichia coli]
Metals and ions: Mg2+ (native cofactor) [Moloney murine leukemia virus, Escherichia coli]
Inhibitors (-): Ca2+ [Escherichia coli, Moloney murine leukemia virus]
Names used: RNase H [Moloney murine leukemia virus, Escherichia coli]

Rosta, E.; Yang, W.; Hummer, G. Calcium inhibition of ribonuclease H1 two-metal ion catalysis (2014), J. Am. Chem. Soc., 136, 3137-3144.
Organisms: Halalkalibacterium halodurans
Natural substrates and products: RNA-DNA hybrid + H2O -> ribonucleotide 5'-phosphomonoester + ?
Metals and ions: Mg2+ (required)
Inhibitors (-): Ca2+ (Ca2+ substitution of either of the two active-site Mg2+ ions substantially increases the height of the reaction barrier and thereby abolishes the catalytic activity)
Names used: RNase H

White, R.; Saxty, B.; Large, J.; Kettleborough, C.A.; Jackson, A.P. Identification of small-molecule inhibitors of the ribonuclease H2 enzyme (2013), J. Biomol. Screen., 18, 610-620.
Organisms: Homo sapiens
Natural substrates and products: RNA-DNA hybrid + H2O -> ribonucleotide 5'-phosphomonoester
Inhibitors (-): 2-(2,3-dimethylphenyl)-6-fluoro-1,2-benzothiazol-3(2H)-one; 2-(2,5-dimethylphenyl)-6-fluoro-1,2-benzothiazol-3(2H)-one; 2-(4,6-dimethyl-3-oxo-1,2-benzothiazol-2(3H)-yl)-N-propylacetamide; 2-(4-chlorophenyl)-6-fluoro-1,2-benzothiazol-3(2H)-one; 2-(6-fluoro-3-oxo-1,2-benzothiazol-2(3H)-yl)-N-(4-methylphenyl)acetamide; 2-phenyl-1,2-benzothiazol-3(2H)-one; 2-[(cyclopentylcarbonyl)amino]-4-ethyl-5-methylthiophene-3-carboxamide; 6-(naphthalen-2-yl)-3-(pyridin-3-yl)[1,2,4]triazolo[3,4-b][1,3,4]thiadiazole; 6-fluoro-2-(2-methylphenyl)-1,2-benzothiazol-3(2H)-one; 6-fluoro-2-(4-methylphenyl)-1,2-benzothiazol-3(2H)-one; N-(5-benzyl-1,3,4-thiadiazol-2-yl)-2-ethylhexanamide; N-benzyl-2-(6-fluoro-3-oxo-1,2-benzothiazol-2(3H)-yl)acetamide; N-cyclopentyl-2-(4,6-dimethyl-3-oxo[1,2]thiazolo[5,4-b]pyridin-2(3H)-yl)acetamide; N-cyclopropyl-1-methyl-3-oxo-1,3-dihydro-2,1-benzothiazole-5-sulfonamide
IC50: 0.00001 mM for 6-fluoro-2-(2-methylphenyl)-1,2-benzothiazol-3(2H)-one (60 mM KCl, 50 mM Tris-HCl, pH 8.0, 10 mM MgCl2, 0.01% (w/v) bovine serum albumin, 0.01% (v/v) Triton X-100, at 20°C); 0.00002 mM for 2-phenyl-1,2-benzothiazol-3(2H)-one (60 mM KCl, 50 mM Tris-HCl, pH 8.0, 10 mM MgCl2, 0.01% (w/v) bovine serum albumin, 0.01% (v/v) Triton X-100, at 20°C); 0.00005 mM for 2-(6-fluoro-3-oxo-1,2-benzothiazol-2(3H)-yl)-N-(4-methylphenyl)acetamide (60 mM KCl, 50 mM Tris-HCl, pH 8.0, 10 mM MgCl2, 0.01% (w/v) bovine serum albumin, 0.01% (v/v) Triton X-100, at 20°C); 0.00019 mM for 2-(2,3-dimethylphenyl)-6-fluoro-1,2-benzothiazol-3(2H)-one (60 mM KCl, 50 mM Tris-HCl, pH 8.0, 10 mM MgCl2, 0.01% (w/v) bovine serum albumin, 0.01% (v/v) Triton X-100, at 20°C); 0.0002 mM for 6-fluoro-2-(4-methylphenyl)-1,2-benzothiazol-3(2H)-one (60 mM KCl, 50 mM Tris-HCl, pH 8.0, 10 mM MgCl2, 0.01% (w/v) bovine serum albumin, 0.01% (v/v) Triton X-100, at 20°C); 0.0004 mM for N-cyclopropyl-1-methyl-3-oxo-1,3-dihydro-2,1-benzothiazole-5-sulfonamide (60 mM KCl, 50 mM Tris-HCl, pH 8.0, 10 mM MgCl2, 0.01% (w/v) bovine serum albumin, 0.01% (v/v) Triton X-100, at 20°C); 0.00045 mM for 2-(2,5-dimethylphenyl)-6-fluoro-1,2-benzothiazol-3(2H)-one (60 mM KCl, 50 mM Tris-HCl, pH 8.0, 10 mM MgCl2, 0.01% (w/v) bovine serum albumin, 0.01% (v/v) Triton X-100, at 20°C); 0.00048 mM for N-benzyl-2-(6-fluoro-3-oxo-1,2-benzothiazol-2(3H)-yl)acetamide (60 mM KCl, 50 mM Tris-HCl, pH 8.0, 10 mM MgCl2, 0.01% (w/v) bovine serum albumin, 0.01% (v/v) Triton X-100, at 20°C); 0.0005 mM for 2-(4-chlorophenyl)-6-fluoro-1,2-benzothiazol-3(2H)-one (60 mM KCl, 50 mM Tris-HCl, pH 8.0, 10 mM MgCl2, 0.01% (w/v) bovine serum albumin, 0.01% (v/v) Triton X-100, at 20°C); 0.0019 mM for 2-[(cyclopentylcarbonyl)amino]-4-ethyl-5-methylthiophene-3-carboxamide (60 mM KCl, 50 mM Tris-HCl, pH 8.0, 10 mM MgCl2, 0.01% (w/v) bovine serum albumin, 0.01% (v/v) Triton X-100, at 20°C); 0.00332 mM for N-cyclopentyl-2-(4,6-dimethyl-3-oxo[1,2]thiazolo[5,4-b]pyridin-2(3H)-yl)acetamide (60 mM KCl, 50 mM Tris-HCl, pH 8.0, 10 mM MgCl2, 0.01% (w/v) bovine serum albumin, 0.01% (v/v) Triton X-100, at 20°C); 0.0054 mM for N-(5-benzyl-1,3,4-thiadiazol-2-yl)-2-ethylhexanamide (60 mM KCl, 50 mM Tris-HCl, pH 8.0, 10 mM MgCl2, 0.01% (w/v) bovine serum albumin, 0.01% (v/v) Triton X-100, at 20°C); 0.0064 mM for 6-(naphthalen-2-yl)-3-(pyridin-3-yl)[1,2,4]triazolo[3,4-b][1,3,4]thiadiazole (60 mM KCl, 50 mM Tris-HCl, pH 8.0, 10 mM MgCl2, 0.01% (w/v) bovine serum albumin, 0.01% (v/v) Triton X-100, at 20°C); 0.00833 mM for 2-(4,6-dimethyl-3-oxo-1,2-benzothiazol-2(3H)-yl)-N-propylacetamide (60 mM KCl, 50 mM Tris-HCl, pH 8.0, 10 mM MgCl2, 0.01% (w/v) bovine serum albumin, 0.01% (v/v) Triton X-100, at 20°C)
Names used: RNase H2

Narayan, A.; Naganathan, A.N. Evidence for the sequential folding mechanism in RNase H from an ensemble-based model (2014), J. Phys. Chem. B, 118, 5050-5058.
Organisms: Escherichia coli, Thermus thermophilus
Protein: rnhA (P0A7Y4) [Escherichia coli]; rnhA (P29253) [Thermus thermophilus]
Natural substrates and products: RNA-DNA hybrid + H2O -> ribonucleotide 5'-phosphomonoester [Escherichia coli]; RNA-DNA hybrid + H2O -> ribonucleotide 5'-phosphomonoester + ? [Thermus thermophilus]
Names used: RNase H [Escherichia coli, Thermus thermophilus]

Ko, C.; Shin, Y.C.; Park, W.J.; Kim, S.; Kim, J.; Ryu, W.S. Residues Arg703, Asp777, and Arg781 of the RNase H domain of hepatitis B virus polymerase are critical for viral DNA synthesis (2014), J. Virol., 88, 154-163.
Organisms: Hepatitis B virus
Natural substrates and products: RNA-DNA hybrid + H2O -> ribonucleotide 5'-phosphomonoester + ?
Variants: D777A (the mutation in the RNase H domain of hepatitis B virus polymerase yields significantly reduced amounts of viral DNAs Minus-strand DNA synthesis is incomplete due to loss of catalytic activity of RNase H); R703A (the mutation in the RNase H domain of hepatitis B virus polymerase yields significantly reduced amounts of viral DNAs. Minus-strand DNA synthesis is incomplete due to loss of catalytic activity of RNase H); R781A (the mutation in the RNase H domain of hepatitis B virus polymerase yields significantly reduced amounts of viral DNAs. The minus-strand DNA synthesis is near complete to some extent, while the plus-strand DNA synthesis (i.e., relaxed circular DNA) is severely impaired due to the defect in RNase H activity)
Names used: RNase H

Allen-Soltero, S.; Martinez, S.L.; Putnam, C.D.; Kolodner, R.D. A Saccharomyces cerevisiae RNase H2 interaction network functions to suppress genome instability (2014), Mol. Cell. Biol., 34, 1521-1534.
Organisms: Saccharomyces cerevisiae
Natural substrates and products: RNA-DNA hybrid + H2O -> ribonucleotide 5'-phosphomonoester + ?
Function: malfunction (strains deficient in RNase H2 display a weak mutator phenotype which is consistent with a defect in DNA repair. RNase H2 defects cause alterations in the timing of cell cycle transitions); physiological function (RNase H2 is implicated in the processing of the 5' ends of Okazaki fragments. RNase H2 also links DNA replication and DNA repair through ribonucleotide excision repair. The RNase H2 interaction network also functions to suppress genome instability)
Names used: RNase H2

Sparks, J.L.; Chon, H.; Cerritelli, S.M.; Kunkel, T.A.; Johansson, E.; Crouch, R.J.; Burgers, P.M. RNase H2-initiated ribonucleotide excision repair (2012), Mol. Cell, 47, 980-986.
Organisms: Saccharomyces cerevisiae
Natural substrates and products: RNA-DNA hybrid + H2O -> ribonucleotide 5'-phosphomonoester (RNase H2 incises the DNA 5'-of the ribonucleotide, generating DNA containing 3'-hydroxyl and 5'-phosphoribonucleotide ends)
Function: physiological function (ribonucleotide excision repair is most efficient when the ribonucleotide is incised by RNase H2. RNase H1 fails to substitute for RNase H2 in the incision step of ribonucleotide excision repair)
Names used: ribonuclease H1; ribonuclease H2; RNase H1; RNase H2

Naka, K.; Koga, M.; Yonesaki, T.; Otsuka, Y. RNase HI stimulates the activity of RnlA toxin in Escherichia coli (2014), Mol. Microbiol., 91, 596-605.
Organisms: Escherichia coli
Function: physiological function (RNase HI stimulates the activity of RnlA toxin)
Purification: Ni-NTA column chromatography, DEAE-cellulose column chromatography, phosphocellulose P11 column chromatography, and heparin Sepharose column chromatography
Names used: RNase HI

Chon, H.; Sparks, J.L.; Rychlik, M.; Nowotny, M.; Burgers, P.M.; Crouch, R.J.; Cerritelli, S.M. RNase H2 roles in genome integrity revealed by unlinking its activities (2013), Nucleic Acids Res., 41, 3130-3143.
Organisms: Saccharomyces cerevisiae, Saccharomyces cerevisiae W-303
Natural substrates and products: RNA-DNA hybrid + H2O -> ribonucleotide 5'-phosphomonoester + ? [Saccharomyces cerevisiae, Saccharomyces cerevisiae W-303]
Variants: D39A (inactive) [Saccharomyces cerevisiae]; G42S (the mutant shows strongly reduced activity compared to the wild type enzyme) [Saccharomyces cerevisiae]; P45D/Y219A (the mutant shows strongly reduced activity compared to the wild type enzyme) [Saccharomyces cerevisiae]; P45E/Y219A (inactive) [Saccharomyces cerevisiae]; P45S/Y219A (inactive) [Saccharomyces cerevisiae]; Y219A (inactive) [Saccharomyces cerevisiae]; Y219D (inactive) [Saccharomyces cerevisiae]; Y219E (inactive) [Saccharomyces cerevisiae]; Y219S (inactive) [Saccharomyces cerevisiae]
Cloning: expressed in Escherichia coli BL21(DE3) cells [Saccharomyces cerevisiae]
Purification: HiTrap heparin column chromatography [Saccharomyces cerevisiae]
Names used: ribonuclease H2 [Saccharomyces cerevisiae]; RNase H2 [Saccharomyces cerevisiae]

Figiel, M.; Nowotny, M. Crystal structure of RNase H3-substrate complex reveals parallel evolution of RNA/DNA hybrid recognition (2014), Nucleic Acids Res., 42, 9285-9294.
Organisms: Thermovibrio ammonificans, Thermovibrio ammonificans DSM 15698
Protein: Theam_0945 (E8T217) [Thermovibrio ammonificans, Thermovibrio ammonificans DSM 15698]
Natural substrates and products: RNA-DNA hybrid + H2O -> ? (RNases H3 recognizes the 2'-OH groups of the RNA strand and detects the DNA strand by binding a phosphate group and inducing B-form conformation) [Thermovibrio ammonificans, Thermovibrio ammonificans DSM 15698]
Names used: RNase H3 [Thermovibrio ammonificans]

Leo, B.; Hartl, M.J.; Schweimer, K.; Mayr, F.; Woehrl, B.M. Insights into the structure and activity of prototype foamy virus RNase H (2012), Retrovirology, 9, 14.
Organisms: human foamy virus
Natural substrates and products: RNA-DNA hybrid + H2O -> ribonucleotide 5'-phosphomonoester + ?
Metals and ions: Mg2+ (the enzyme is stabilized in the presence of Mg2+)
Subunits: monomer (1 * 18000, calculated from amino acid sequence)
Molecular weight: 18000 Da (1 * 18000, calculated from amino acid sequence); 19000 Da (gel filtration)
Names used: RNase H

Spannaus, R.; Bodem, J. Determination of the protease cleavage site repertoire - the RNase H but not the RT domain is essential for foamy viral protease activity (2014), Virology, 454-455, 145-156.
Organisms: Human spumaretrovirus
Natural substrates and products: RNA-DNA hybrid + H2O -> ribonucleotide 5'-phosphomonoester
Function: physiological function (RNase H is essential for foamy viral protease activity)
Names used: RNase H

Kitamura, S.; Fujishima, K.; Sato, A.; Tsuchiya, D.; Tomita, M.; Kanai, A. Characterization of RNase HII substrate recognition using RNase HII-argonaute chimaeric enzymes from Pyrococcus furiosus (2010), Biochem. J., 426, 337-344 .
Organisms: Pyrococcus furiosus, Pyrococcus horikoshii OT3
Protein: rnhB (Q8U036) [Pyrococcus furiosus]; rnhB (O59351) [Pyrococcus horikoshii OT3]
Substrates and products: RNA-DNA heteroduplex + H2O -> ? (the enzyme digests an RNA-RNA duplex in the presence of Mn2+) [Pyrococcus furiosus]; RNA-RNA duplex + H2O -> ? (weak activity. Amino acid residues Asp110, Arg113 and Phe114 of RNase HII are strongly involved in the dsRNA-digestion activity of the enzyme) [Pyrococcus furiosus]
Metals and ions: Mg2+ (activates reaction with RNA-DNA heteroduplex and RNA-RNA duplex) [Pyrococcus furiosus]; Mn2+ (the enzyme digests an RNA-RNA duplex in the presence of Mn2+, no activity in presence of Mg2+) [Pyrococcus furiosus]
KM: 0.12 mM for RNA-DNA heteroduplex (50°C, pH 8.0, divalent cation: Mn2+, mutant enzyme F114E) [Pyrococcus furiosus]; 0.12 mM for RNA-DNA heteroduplex (50°C, pH 8.0, wild-type enzyme, divalent cation: Mg2+) [Pyrococcus furiosus]; 0.12 mM for RNA-DNA heteroduplex (50°C, pH 8.0, wild-type enzyme, divalent cation: Mn2+) [Pyrococcus furiosus]; 0.14 mM for RNA-DNA heteroduplex (50°C, pH 8.0, divalent cation: Mn2+, mutant enzyme A115E) [Pyrococcus furiosus]; 0.2 mM for RNA-DNA heteroduplex (50°C, pH 8.0, divalent cation: Mn2+, mutant enzyme R113E) [Pyrococcus furiosus]; 1.3 mM for RNA-RNA duplex (50°C, pH 8.0, wild-type enzyme, divalent cation: Mn2+) [Pyrococcus furiosus]
kcat: 0.093 s-1 for RNA-RNA duplex (50°C, pH 8.0, wild-type enzyme, divalent cation: Mn2+) [Pyrococcus furiosus]; 0.41 s-1 for RNA-DNA heteroduplex (50°C, pH 8.0, divalent cation: Mn2+, mutant enzyme F114E) [Pyrococcus furiosus]; 6.6 s-1 for RNA-DNA heteroduplex (50°C, pH 8.0, divalent cation: Mn2+, mutant enzyme R113E) [Pyrococcus furiosus]; 11.3 s-1 for RNA-DNA heteroduplex (50°C, pH 8.0, wild-type enzyme, divalent cation: Mn2+) [Pyrococcus furiosus]; 15.3 s-1 for RNA-DNA heteroduplex (50°C, pH 8.0, divalent cation: Mn2+, mutant enzyme A115E) [Pyrococcus furiosus]; 17 s-1 for RNA-DNA heteroduplex (50°C, pH 8.0, wild-type enzyme, divalent cation: Mg2+) [Pyrococcus furiosus]
Variants: A115E (mutation causes partially enhanced nuclease activity for the RNA-DNA duplex substrate, increase in its kcat of about 140%) [Pyrococcus furiosus]; D110T (mutation causes loss of nuclease activity for the RNARNA duplex, nuclease activity for the RNA-DNA duplex substrate is similar to wild-type activity) [Pyrococcus furiosus]; F114E (mutations causes reduced nuclease activity for the RNA-DNA duplex substrate and reduced nuclease activity for the RNA-RNA duplex) [Pyrococcus furiosus]; R113E (mutations causes partially reduced nuclease activity for the RNA-DNA duplex substrate and reduced nuclease activity for the RNA-RNA duplex) [Pyrococcus furiosus]
pH optimum: 8 (assay at) [Pyrococcus furiosus]
Temperature optimum: 50 °C (assay at) [Pyrococcus furiosus]
Purification: recombinant RNase HII and mutant proteins [Pyrococcus furiosus]
Names used: ribonuclease HII [Pyrococcus furiosus, Pyrococcus horikoshii OT3]

Mukaiyama, A.; Takano, K.; Haruki, M.; Morikawa, M.; Kanaya, S. Kinetically robust monomeric protein from a hyperthermophile (2004), Biochemistry, 43, 13859-13866 .
Organisms: Thermococcus kodakarensis, Thermococcus kodakarensis ATCC BAA-918
Protein: rnhB (O74035) [Thermococcus kodakarensis, Thermococcus kodakarensis ATCC BAA-918]
Thermal stability: 87.2 °C (the denaturation temperature at a scan rate of 5°C/h is 87.2°C. The heat-induced unfolding of the enzyme does not attain equilibrium because of the slow unfolding) [Thermococcus kodakarensis]; 89.2 °C (the denaturation temperature at a scan rate of 90°C/h is 89.2°C. The heat-induced unfolding of the enzyme does not attain equilibrium because of the slow unfolding) [Thermococcus kodakarensis]
Renaturation: the denaturation by guanidinium chloride is completely reversible at 50°C, the unfolding and refolding reactions of the enzyme attain a two-state equilibrium in 2 weeks [Thermococcus kodakarensis]
Names used: Tk-Tk-RNase HII [Thermococcus kodakarensis]

Jongruja, N.; You, D.; Kanaya, E.; Koga, Y.; Takano, K.; Kanaya, S. The N-terminal hybrid binding domain of RNase HI from Thermotoga maritima is important for substrate binding and Mg2+-dependent activity (2010), FEBS J., 277, 4474-4489 .
Organisms: Thermotoga maritima, Thermotoga maritima DSM 3109
Protein: TM_1296 (Q9X122) [Thermotoga maritima, Thermotoga maritima DSM 3109]
Substrates and products: RNA/DNA hybrid + H2O -> ? [Thermotoga maritima, Thermotoga maritima DSM 3109]
Metals and ions: KCl (requires 50 mm KCl for maximal activity) [Thermotoga maritima]; Mg2+ (the enzyme (Tma-RNase HI) and the C-terminal RNase H domain (Tma-CD) exhibit the highest activities in the presence of 1 mM MgCl2 and 0.1-5 mM MnCl2. Both proteins exhibit little activity (less than 0.01% of the maximal activity) in the presence of NiCl2, ZnCl2, CoCl2 or CaCl2. Tma-RNase HI prefers Mg2+ to Mn2+ because its maximal Mg2+-dependent activity is higher than its maximal Mn2+-dependent activity by 16fold. The enzyme specifically loses most of the Mg2+-dependent activity on removal of the hybrid binding domain and 87% of it by the mutation at the hybrid binding domain) [Thermotoga maritima]; Mn2+ (the enzyme (Tma-RNase HI) and the C-terminal RNase H domain (Tma-CD) exhibit the highest activities in the presence of 1 mM MgCl2 and 0.1-5 mM MnCl2. Both proteins exhibit little activity (less than 0.01% of the maximal activity) in the presence of NiCl2, ZnCl2, CoCl2 or CaCl2. Tma-RNase HI prefers Mg2+ to Mn2+ because its maximal Mg2+-dependent activity is higher than its maximal Mn2+-dependent activity by 16fold) [Thermotoga maritima]
Variants: removal of the hybrid binding domain severely reduces the Mg2+-dependent activity of the enzyme by 750fold without significantly affecting the Mn2+-dependent activity [Thermotoga maritima]; W22A (the mutation at the hybrid binding domain does not significantly affect the structure of enzyme. The pH, salt and metal ion dependencies of the mutant enzyme are similar to those of the wild-type enzyme. Its maximal Mn2+-dependent activity is also similar to that of wild-type enzyme. However, its maximal Mg2+-dependent activity is 7.5fold lower than that of the wild-type enzyme. The binding affinity of the mutant enzyme to the substrate is 21fold higher than that of the wild-type enzyme) [Thermotoga maritima]
Cloning: overproduced in Escherichia coli [Thermotoga maritima]
Names used: ribonuclease H I [Thermotoga maritima]; RNase HI [Thermotoga maritima]

Zhou, Y.; Zhang, J.; Jiang, Q.; Lu, J. An allosteric switch-based hairpin for label-free chemiluminescence detection of ribonuclease H activity and inhibitors (2019), Analyst, 144, 1420-1425 .
Organisms: Homo sapiens
Protein: RNASEH1 (O60930)
Substrates and products: a label-free chemiluminescent (CL) aptasensor is used for the sensitive detection of RNase H activity based on hairpin technology. The specific hairpin structure is a DNA-RNA chimeric strand, which contains a streptavidin aptamer sequence and a blocked RNA sequence. RNase H can specifically recognize and cleave the RNA sequence of the DNA-RNA hybrid stem, liberating the streptavidin aptamer (SA, 5'-ATT GAC CGC TGT GTG ACG CAA CAC TCA AT-3') which can be accumulated by streptavidin-coated magnetic microspheres (SA-MP). Then the CL signal is generated due to an instantaneous derivatization reaction between the specific CL reagent 3,4,5-trimethoxyphenyl-glyoxal (TMPG) and the guanine (G) nucleotides in the SA aptamer, method optimization, overview
Metals and ions: Mg2+ (required for catalysis)
Inhibitors (-): ellipticine; for screening of inhibitors, a label-free chemiluminescent (CL) aptasensor for the sensitive detection of RNase H activity based on hairpin technology is used, overview
Source tissue: A-549 cell
pH optimum: 8 (assay at)
Temperature optimum: 37 °C (assay at)
Names used: RNase H1

Villa, J.A.; Pike, D.P.; Patel, K.B.; Lomonosova, E.; Lu, G.; Abdulqader, R.; Tavis, J.E. Purification and enzymatic characterization of the hepatitis B virus ribonuclease H, a new target for antiviral inhibitors (2016), Antiviral Res., 132, 186-195 .
Organisms: Hepatitis B virus
Protein: HBV, genotype C isolate V01460
Substrates and products: DNA oligonucleotide (ODN)-directed RNA cleavage assays are conducted. Substrate specificity of the HBV RNaseH, overview. HBV RNaseH activity requires an DNA:RNA heteroduplex of 14 bp or more for efficient cleavage. The full-length HBV RNaseH efficiently cleaves the RNA when the ODN ranges from 20-14 nt, but little to no cleavage is observed with the 13mer. HBV RNaseH cannot cut RNA:RNA duplexes. The HBV RNaseH enzyme also shows 3'-5' exoribonuclease activity, Ec 3.1.13.2
Metals and ions: Mg2+ (required, four RNaseH active site conserved carboxylates (the DEDD motif) coordinate two divalent cations, usually Mg2+)
Function: evolution (RNaseH enzymes belong to the nucleotidyl transferase superfamily whose members share a similar protein fold and catalytic mechanism); the RNaseH active site contains four conserved carboxylates (the DEDD motif) that coordinate two divalent cations, usually Mg2+. The RNA cleavage mechanism requires both cations to promote a hydroxyl-mediated nucleophilic scission reaction; physiological function (the endonucleolytic RNaseH activity (EC 3.1.26.4) requires an DNA:RNA duplex 14 nt or more and cannot tolerate a stem-loop in either the RNA or DNA strands. It tolerates a nick in the DNA strand but not a gap. The RNaseH has no obvious sequence specificity or positional dependence within the RNA, and it cuts the RNA at multiple positions even within the minimal 14 nt duplex. The RNaseH also possesses a processive 3'-5' exoribonuclease activity (EC 3.1.13.2) that is slower than the endonucleolytic reaction. The HBV reverse transcription mechanism features an initial endoribonucleolytic cut, 3'-5' degradation of RNA, and a sequence-independent terminal RNA cleavage)
Variants: D702A/E731A (sequences encoding HBV RNaseH residues 809-844 are deleted from pMal-HRHgtC to create pMal-HRHgtCDELTA5. Active site residues D702 and E731 are mutated to alanines to create pMAL-HRHgtC(D702A/E731A) which encodes an inactive RNaseH)
pH optimum: 8 (assay at)
Temperature optimum: 42 °C (assay at)
Cloning: HBV RNaseH sequences from genotype C isolate V01460 encoding residues corresponding to amino acids 688 to 844 of the HBV polymerase (reference strain ADW2, genotype A) are cloned by gene synthesis into pMAL-c5X-His with sequences encoding a His6-tag appended to the 3' end of the RNaseH gene to create pMal-HRHgtC. Sequences encoding Ala-Gly-Ala are inserted between the maltose binding protein (MBP) and HBV RNaseH sequences, and sequences encoding Gly-Ala-Gly are inserted between sequences for the RNaseH and the His6-tag. Recombinant expression of wild-type and mutant His6-tagged enzymes in Escherichia coli strain BL21(DE3)
Purification: recombinant C-terminally His6-tagged wild-type and mutant enzymes from Escherichia coli strain BL21(DE3) cell 54000 x g supernatant by nickel affinity chromatography and dialysis. Purification in the presence of ATP and Mg2+ greatly increases the specific activity of the RNaseH in an DNA oligonucleotide-directed RNA cleavage assay
Application: drug development (an active recombinant His6-tagged HBV RNaseH is suitable for low-throughput drug screening and can be used to discover enzyme inhibitors, many of which work against viral replication in cells)
Names used: cf. EC 3.1.13.2; ribonuclease H; RNaseH

Edwards, T.C.; Mani, N.; Dorsey, B.; Kakarla, R.; Rijnbrand, R.; Sofia, M.J.; Tavis, J.E. Inhibition of HBV replication by N-hydroxyisoquinolinedione and N-hydroxypyridinedione ribonuclease H inhibitors (2019), Antiviral Res., 164, 70-80 .
Organisms: Hepatitis B virus, Homo sapiens
Protein: HBV [Hepatitis B virus]; RNASEH1 (O60930) [Homo sapiens]
Substrates and products: cleavage of RNA:DNA hybrid substrate [Hepatitis B virus, Homo sapiens]
Inhibitors (-): 1,6-dihydroxy-4-methyl-5-(N-phenoxyethanimidoyl)pyridin-2(1H)-one [Hepatitis B virus, Homo sapiens]; 1,6-dihydroxy-4-methyl-5-[N-[(4-methylphenyl)methoxy]ethanimidoyl]pyridin-2(1H)-one [Hepatitis B virus]; 1,6-dihydroxy-5-[N-[(2-methoxyphenyl)methoxy]ethanimidoyl]-4-methylpyridin-2(1H)-one [Hepatitis B virus, Homo sapiens]; 1,6-dihydroxy-5-[N-[(4-methoxyphenyl)methoxy]ethanimidoyl]-4-methylpyridin-2(1H)-one [Hepatitis B virus, Homo sapiens]; 5-[N-(4-fluorophenoxy)ethanimidoyl]-1,6-dihydroxy-4-methylpyridin-2(1H)-one [Hepatitis B virus, Homo sapiens]; 5-[N-(benzyloxy)ethanimidoyl]-1,6-dihydroxy-4-methylpyridin-2(1H)-one [Hepatitis B virus]; 5-[N-[(2-aminophenyl)methoxy]ethanimidoyl]-1,6-dihydroxy-4-methylpyridin-2(1H)-one [Hepatitis B virus, Homo sapiens]; 5-[N-[(2-fluorophenyl)methoxy]ethanimidoyl]-1,6-dihydroxy-4-methylpyridin-2(1H)-one [Hepatitis B virus, Homo sapiens]; 5-[N-[(4-fluorophenyl)methoxy]ethanimidoyl]-1,6-dihydroxy-4-methylpyridin-2(1H)-one [Hepatitis B virus, Homo sapiens]; alpha-hydroxytropolones [Hepatitis B virus]; ethyl 6-hydroxy-2-methoxy-5,7-dioxo-5,6,7,8-tetrahydro-1,6-naphthyridine-8-carboxylate [Hepatitis B virus, Homo sapiens]; methyl 7-benzamido-2-hydroxy-1,3-dioxo-1,2,3,4-tetrahydroisoquinoline-4-carboxylate [Homo sapiens]; inhibition of hepatitis B virus (HBV) replication by alpha-tropolone, N-hydroxyisoquinolinedione, and N-hydroxypyridinedione ribonuclease H inhibitors. Three compound classes, the alpha-hydroxytropolones, N-hydroxyisoquinolinediones, and N-hydroxypyridinediones are found by inhibitor screening, that suppress viral replication in cells by blocking the HBV RNaseH. These compounds preferentially suppress the plus-polarity DNA strands, induce truncation of the minus-polarity DNA strands, and cause accumulation of extensive RNA:DNA heteroduplexes in capsids as expected from their inhibition of the RNaseH. Seven N-hydroxyisoquinolinediones inhibit HBV replication, but the therapeutic indexes does not improve over what was reported. All nine of the N-hydroxypyridinedioness inhibit HBV replication. The N-hydroxypyridinedione compound class holds potential for antiviral discovery. No inhibition by 7-benzamido-N,N-diethyl-2-hydroxy-1,3-dioxo-1,2,3,4-tetrahydroisoquinoline-4-carboxamide and methyl 7-benzamido-2-hydroxy-1,3-dioxo-1,2,3,4-tetrahydroisoquinoline-4-carboxylate. Determination of cellular toxicity and EC50 values for HBV replication inhibition in presence of DNA for the inhibitor compounds, overview. Comparison with effects on the human enzyme [Hepatitis B virus]; alpha-tropolone, N-hydroxyisoquinolinedione, and N-hydroxypyridinedione ribonuclease H inhibitors are tested against human RNase H compared to hepatitis B virus RNase H. Replication inhibition efficacy and cytotoxicity, overview. No or poor inhibition by 7-benzamido-N,N-diethyl-2-hydroxy-1,3-dioxo-1,2,3,4-tetrahydroisoquinoline-4-carboxamide, 1,6-dihydroxy-4-methyl-5-[N-[(4-methylphenyl)methoxy]ethanimidoyl]pyridin-2(1H)-one, N-(4-fluorophenyl)-6-hydroxy-2-methoxy-5,7-dioxo-5,6,7,8-tetrahydro-1,6-naphthyridine-8-carboxamide, N-[(4-fluorophenyl)methyl]-2,6-dihydroxy-5,7-dioxo-5,6,7,8-tetrahydro-1,6-naphthyridine-8-carboxamide, and N-(4-chlorophenyl)-6-hydroxy-2-methoxy-5,7-dioxo-5,6,7,8-tetrahydro-1,6-naphthyridine-8-carboxamide [Homo sapiens]; N-(4-chlorophenyl)-6-hydroxy-2-methoxy-5,7-dioxo-5,6,7,8-tetrahydro-1,6-naphthyridine-8-carboxamide [Hepatitis B virus]; N-(4-fluorophenyl)-6-hydroxy-2-methoxy-5,7-dioxo-5,6,7,8-tetrahydro-1,6-naphthyridine-8-carboxamide [Hepatitis B virus]; N-hydroxyisoquinolinedione [Homo sapiens]; N-hydroxyisoquinolinediones [Hepatitis B virus]; N-hydroxypyridinedione [Homo sapiens]; N-hydroxypyridinediones [Hepatitis B virus]; N-[(4-fluorophenyl)methyl]-2,6-dihydroxy-5,7-dioxo-5,6,7,8-tetrahydro-1,6-naphthyridine-8-carboxamide [Hepatitis B virus]
Function: malfunction (inhibition of hepatitis B virus (HBV) replication by N-hydroxyisoquinolinedione and N-hydroxypyridinedione ribonuclease H inhibitors. Blocking the HBV RNaseH activity prevents removal of the RNA strand from the minus-polarity DNA strand, resulting in an accumulation of RNA:DNA heteroduplexes) [Hepatitis B virus]; physiological function (the endonucleolytic RNaseH activity (EC 3.1.26.4) requires an DNA:RNA duplex 14 nt or more and cannot tolerate a stem-loop in either the RNA or DNA strands. It tolerates a nick in the DNA strand but not a gap. The RNaseH has no obvious sequence specificity or positional dependence within the RNA, and it cuts the RNA at multiple positions even within the minimal 14 nt duplex. The RNaseH also possesses a processive 3'-5' exoribonuclease activity (EC 3.1.13.2) that is slower than the endonucleolytic reaction. The RNaseH is one of two enzymatically active domains on the HBV polymerase that synthesizes the partially double-stranded DNA genome via reverse transcription. The reverse transcriptase (RT) domain of the polymerase protein copies the pregenomic RNA (pgRNA) template to form the minus-polarity DNA strand. The RNaseH recognizes RNA:DNA heteroduplexes that are formed during minus-polarity DNA synthesis and degrades the RNA strand. The polymerase then synthesizes the positive polarity DNA strand, but it typically arrests after making only about 50% of the plus-polarity DNA strand. Both enzymatic activities of the polymerase are required for synthesis of the HBV genome) [Hepatitis B virus]
Source tissue: hepatitis B virus propagation in HepBHAe82, HepDES19, and HepDE19 cell lines, overview. HepDES19/HepDE19 cells are HepG2 (human hepatoblastoma) cell line derivatives stably transfected with an HBV genotype D genome under the control of a tetracycline-repressible promoter. HepBHAe82 cell line is a HBV cell culture system is similar to the HepDES19 but it has an in-frame HA epitope tag in the N-terminal coding sequence of HBeAg in the HBV transgene, without disrupting any cis-elements critical for HBV replication, cccDNA transcription, and HA-HBeAg secretion [Hepatitis B virus]
pH optimum: 8 (assay at) [Hepatitis B virus, Homo sapiens]
Temperature optimum: 37 °C (assay at) [Hepatitis B virus, Homo sapiens]
Cloning: recombinant expression of His-tagged HBV ribonuclease H1 in Escherichia coli [Hepatitis B virus]; recombinant expression of His-tagged human ribonuclease H1 in Escherichia coli [Homo sapiens]
Purification: recombinant His-tagged HBV ribonuclease H1 from Escherichia coli by nickel affinity chromatography [Hepatitis B virus]; recombinant His-tagged human ribonuclease H1 from Escherichia coli by nickel affinity chromatography [Homo sapiens]
Application: drug development (the HBV ribonuclease H (RNaseH) as an antiviral drug target) [Hepatitis B virus]
Names used: huRNaseH1 [Homo sapiens]; ribonuclease H [Hepatitis B virus, Homo sapiens]; RNaseH [Hepatitis B virus, Homo sapiens]